# arylsulfatase E
KEGG ortholog K18222
Symbol: ARSE
EC: 3.1.6.-

Diseases
  X-linked chondrodysplasia punctata (H01194)

Functional classification
  KEGG Orthology (KO) > Brite Hierarchies > Protein families: signaling and cellular processes > Exosome
  Exosome > Exosomal proteins > Exosomal proteins of other body fluids (saliva and urine)

Genes in model organisms
  Homo sapiens (human): ARSL
  Rattus norvegicus (rat): Arsl

Cross-references
  GO: 0004065

References
  Daniele A et al. Biochemical characterization of arylsulfatase E and functional analysis of mutations found in patients with X-linked chondrodysplasia punctata. Am J Hum Genet 62:562-72 (1998) PMID:9497243
